Molecular environment and atypical function: What do we know about enzymes associated with Mucopolysaccharidoses?
Molecular environment and atypical function: What do we know about enzymes associated with Mucopolysaccharidoses?. Weijing Kong, et al. Orphanet J Rare Dis. 2022;17:112. PMC8895820, F2

Overexpression of GALNS can induce Wnt signaling pathway. GALNS: N-acetylgalactosamine-6-sulfatase. C6S: chondroitin 6-sulfate. SHP2: Src homology 2 domain-containing phosphatase 2. ERK: extracellular signal-regulated kinase. DKK3: Dickkopf Wnt signaling pathway inhibitor. GATA-3: GATA Binding Protein 3. C4S: chondroitin 4-sulfate

Text mining of the figure suggests these Homo sapiens genes: GALNS, GATA3, CHST15
